# GID/CTLH ubiquitin E3 ligase complex

Organism: Homo sapiens
Source: CORUM
Cell line: HEK-293 cells
Purification: anti tag coimmunoprecipitation; molecular sieving
Reference: PMID 29911972

The GID/CTLH ubiquitin E3 ligase complex promotes cell proliferation and targets the transcription factor HBP1 for degradation. With a molecular weight of at least 550 kDa, the mammalian GID complex potentially constitutes an exceptionally large E3 ubiquitin ligase. The protein complex contains RMND5A or RMND5B as subunit.

Subunits (10):
- ARMC8 (armadillo repeat containing 8): Armadillo repeat-containing protein 8
- GID4 (GID complex subunit 4 homolog): Glucose-induced degradation protein 4 homolog
- GID8 (GID complex subunit 8 homolog): Glucose-induced degradation protein 8 homolog
- MAEA (macrophage erythroblast attacher, E3 ubiquitin ligase): E3 ubiquitin-protein transferase MAEA
- MKLN1 (muskelin 1): Muskelin
- RANBP10 (RAN binding protein 10): Ran-binding protein 10
- RANBP9 (RAN binding protein 9): Ran-binding protein 9
- RMND5A (required for meiotic nuclear division 5 homolog A): E3 ubiquitin-protein transferase RMND5A
- WDR26 (WD repeat domain 26): WD repeat-containing protein 26
- YPEL5 (yippee like 5): Protein yippee-like 5

Synonyms: GID/CTLH complex (RMND5A)
Functions: ubiquitin ligase complex; regulation of cell growth; proteasomal ubiquitin-independent protein catabolic process; protein ubiquitination; ubiquitin protein ligase activity
